Pathway figure: Transient receptor potential (TRP) channels and itch signaling
Paper: TRP Channels as Drug Targets to Relieve Itch. Zili Xie, et al. Pharmaceuticals (Basel). 2018 Dec;11(4):100. PMC6316386, Figure 1
Text mining of the figure suggests these Homo sapiens genes: TRPA1, TRPV1, TRPV4, TRPV3, TRPC4, TRPM8, LPA, TSLP, MIR711, HTR7, S1PR3, HTR2B

Caption: Transient receptor potential (TRP) channels and itch signaling. Six TRP channels are implicated in itch signaling, including TRPA1, TRPV1, TRPV3, TRPV4, TRPM8, and TRPC4. All itch-related TRP channels are expressed in keratinocytes and/or primary sensory neurons. TRPA1 is required for itch evoked by chloroquine (CQ), bovine adrenal medulla 8–22 peptide (BAM8-22), 5-hydroxytryptamine (5-HT), bile acid, and thymic stromal lymphopoietin (TSLP) which can be released from keratinocytes through protease-activated receptor 2 (PAR2) activation. These pruritogens bind to their respective G protein-coupled receptors (GPCRs): Mas-related G protein-coupled receptor member A3 (MrgprA3), MrgprC11, 5-hydroxytryptamine receptor 7(HTR7), G protein-coupled bile acid receptor Gpbar1 (TGR5), and thymic stromal lymphopoietin receptor (TSLPR). Phospholipase C (PLC) and Gβγ signaling downstream from these receptors contribute to TRPA1 activation. TRPA1 also mediates miR-711-induced itch through direct activation. TRPV1 is required for histamine-evoked itch, whereby histamine receptor 1 (H1R) and histamine receptor 4 (H4R) activate TRPV1 through the PLC signaling pathway. TRPV1 also participates in cyclic phosphatidic acid-induced itch through direct activation. Both TRPA1 and TRPV1 are involved in squaric acid dibutylester (SADBE)- and lysophosphatidic acid (LPA)-induced itch through direct activation. In addition, both TRPA1 and TRPV1 are required for interleukin-31 (IL-31)- and sphingosine 1-phosphate (S1P)-related itch, but the detailed mechanisms remain unresolved. Mutations of amino acid residues in TRPV3 have been associated with Olmsted syndrome (OS), suggesting a potential role in itch signaling. Emerging data implicate TRPV4 in both histaminergic and non-histaminergic itch, but results from different research groups are controversial [,,]. HTR2B and TRPC4 are involved in selective serotonin reuptake inhibitor (SSRI)-evoked pruritus. Unlike other TRP channels, TRPM8 activation inhibits itch and is required for cooling- and menthol-mediated itch inhibition.
